FADS2 (Acyl-CoA 6-desaturase, O95864), Homo sapiens

Lipid metabolism enzyme curated in SwissLipids (SLP:000000275). Curated reactions: 1.

- 2 [Fe(II)-cytochrome b5] + 2 H+ + hexadecanoyl-CoA + O2 => (6Z)-hexadecenoyl-CoA + 2 [Fe(III)-cytochrome b5] + 2 H2O [RHEA:37024]